colanic acid biosynthesis protein WcaM
KEGG ortholog K16711
Symbol: wcaM

Functional classification
* KEGG Orthology (KO) > Not Included in Pathway or Brite > Unclassified: metabolism > Glycan metabolism

Genes in model organisms
* Escherichia coli K-12 MG1655: wcaM

References
* Stevenson G et al. Organization of the Escherichia coli K-12 gene cluster responsible for production of the extracellular polysaccharide colanic acid. J Bacteriol 178:4885-93 (1996) PMID:8759852
